MNXR198690: D-Galactose exchange

Reaction: D-Galactose (MNXM1364488) [side 1] = D-Galactose (MNXM1364488) [side 2]
Mass and charge balanced. Transport between compartments.
Compounds:
- D-Galactose (MNXM1364488; biggM:gal), C6H12O6, charge 0, SMILES OC[C@H]1O[C@H](O)[C@H](O)[C@@H](O)[C@H]1O

The same reaction in each source database:
- BiGG EX_gal_e (D-Galactose exchange): D-Galactose [model boundary] = D-Galactose [extracellular]
- BiGG GALt1r (Galactose transport (uniport)): D-Galactose [cytosol] = D-Galactose [extracellular]
- BiGG GALtex (D-galactose transport via diffusion (extracellular to periplasm)): D-Galactose [periplasm] = D-Galactose [extracellular]
- BiGG GALtly (Galactose efflux from lysosome): D-Galactose [cytosol] = D-Galactose [lysosome]
